Compound: Fortimicin A
KEGG compound C17708
Also called: Astromicin

[Properties]
Formula: C17H35N5O6
Exact mass: 405.2587
Mol weight: 405.49

[Comment]
Same as: D07470

[Cross-references]
CAS: 55779-06-1
PubChem: 96024038
ChEBI: 37923
KNApSAcK: C00018137
NIKKAJI: J34.182G
